XLFG-Xyloglucans (cpd28347) in ModelSEED biochemistry

formula C55H90O47R2, charge 0; SMILES *O[C@@H]1O[C@H](CO)[C@@H](O[C@@H]2O[C@H](CO[C@H]3OC[C@@H](O)[C@H](O)[C@H]3O[C@@H]3O[C@H](O)[C@H](O)[C@H](O)[C@H]3O[C@@H]3O[C@H](C)[C@H](O)[C@H](O)[C@H]3O)[C@@H](O[C@@H]3O[C@H](CO[C@H]4OC[C@@H](O)[C@H](O)[C@H]4O[C@@H]4O[C@H](O)[C@H](O)[C@H](O)[C@H]4O)[C@@H](O[C@@H]4O[C@H](CO[C@H]5OC[C@@H](O)[C@H](O)[C@H]5O)[C@@H](O*)[C@H](O)[C@H]4O)[C@H](O)[C@H]3O)[C@H](O)[C@H]2O)[C@H](O)[C@H]1O

Synonyms: a xyloglucan modified with galactose and fucose side chains; an XLFG xylogulcan

MetaCyc XLFG-Xyloglucans

Formed in:
- GUANOSINE_DIPHOSPHATE_FUCOSE + Xyloglucans-Galactose-23 <=> GDP + H+ + XLFG-Xyloglucans (rxn25589, EC 2.4.1.-)
- GDP-beta-L-fucose + Xyloglucans-Galactose-23 <=> GDP + H+ + XLFG-Xyloglucans (rxn46346)